Organism: Escherichia coli (strain K12)

Sub-pathway: phosphatidylglycerol from CDP-diacylglycerol
Step 1 of 2: CDP-diacylglycerol--glycerol-3-phosphate 3-phosphatidyltransferase, gene pgsA (b1912), UniProt P0ABF8, EC 2.7.8.5
  a CDP-1,2-diacyl-sn-glycerol + sn-glycerol 3-phosphate = a 1,2-diacyl-sn-glycero-3-phospho-(1'-sn-glycero-3'-phosphate) + CMP + H(+) [RHEA:12593] PMID:3003065, PMID:8824831
  Location: Cell inner membrane; Multi-pass membrane protein
  Function: Catalyzes the conversion of cytidine diphosphate diacylglycerol (CDP-DG) and glycerol 3-phosphate into phosphatidylglycerol (PubMed:3003065, PubMed:8824831). Essential for the synthesis of anionic phospholipids, thereby playing a role in balancing the ratio of zwitterionic and anionic phospholipids, which is thought to be important for normal membrane function (PubMed:3003065, PubMed:8824831).
  Evidence for the pathway: experimental (PMID:8824831)
Step 2 of 2: Phosphatidylglycerophosphatase A, gene pgpA (b0418), UniProt P18200, EC 3.1.3.27
  a 1,2-diacyl-sn-glycero-3-phospho-(1'-sn-glycero-3'-phosphate) + H2O = a 1,2-diacyl-sn-glycero-3-phospho-(1'-sn-glycerol) + phosphate [RHEA:33751] PMID:20485265, PMID:21148555, PMID:2846510, PMID:6296050
  Cofactors: Mg(2+)
  Location: Cell inner membrane; Multi-pass membrane protein
Step 2 of 2: Phosphatidylglycerophosphatase B, gene pgpB (b1278), UniProt P0A924, EC 3.1.3.27, 3.6.1.75, 3.1.3.4, 3.6.1.27
  a 1,2-diacyl-sn-glycero-3-phospho-(1'-sn-glycero-3'-phosphate) + H2O = a 1,2-diacyl-sn-glycero-3-phospho-(1'-sn-glycerol) + phosphate [RHEA:33751]
  a 1,2-diacyl-sn-glycerol 3-diphosphate + H2O = a 1,2-diacyl-sn-glycero-3-phosphate + phosphate + H(+) [RHEA:27449]
  a 1,2-diacyl-sn-glycero-3-phosphate + H2O = a 1,2-diacyl-sn-glycerol + phosphate [RHEA:27429]
  di-trans,octa-cis-undecaprenyl diphosphate + H2O = di-trans,octa-cis-undecaprenyl phosphate + phosphate + H(+) [RHEA:28094]
  Regulation: Inhibited by Mn(2+) ions. Inhibited by phosphatidylethanolamine (PE) (PubMed:27405756).
  Location: Cell inner membrane; Multi-pass membrane protein. Cell outer membrane; Multi-pass membrane protein
Step 2 of 2: Phosphatidylglycerophosphatase C, gene pgpC (b2560), UniProt P0AD42, EC 3.1.3.27
  a 1,2-diacyl-sn-glycero-3-phospho-(1'-sn-glycero-3'-phosphate) + H2O = a 1,2-diacyl-sn-glycero-3-phospho-(1'-sn-glycerol) + phosphate [RHEA:33751] PMID:21148555
  Cofactors: Mg(2+)
  Location: Cell inner membrane; Single-pass membrane protein

Pathway: phosphatidylglycerol biosynthesis (phospholipid metabolism) in Escherichia coli (strain K12).
